a fatty acid + ATP + CoA = a fatty acyl-CoA + AMP + diphosphate
Rhea reaction RHEA:38883

Left side:
- a fatty acid [fatty acid anion]: CHEBI:28868; formula CO2R, charge -1; SMILES *C(=O)[O-]
- ATP [ATP(4−)]: CHEBI:30616; formula C10H12N5O13P3, charge -4; SMILES Nc1ncnc2c1ncn2[C@@H]1O[C@H](COP(=O)([O-])OP(=O)([O-])OP(=O)([O-])[O-])[C@@H](O)[C@H]1O
- CoA [coenzyme A(4−)]: CHEBI:57287; formula C21H32N7O16P3S, charge -4; SMILES CC(C)(COP(=O)([O-])OP(=O)([O-])OC[C@H]1O[C@@H](n2cnc3c(N)ncnc32)[C@H](O)[C@@H]1OP(=O)([O-])[O-])[C@@H](O)C(=O)NCCC(=O)NCCS
Right side:
- a fatty acyl-CoA [fatty acyl-CoA(4−)]: CHEBI:77636; formula C22H31N7O17P3SR, charge -4; SMILES *C(=O)SCCNC(=O)CCNC(=O)[C@H](O)C(C)(C)COP(=O)([O-])OP(=O)([O-])OC[C@H]1O[C@@H](n2cnc3c(N)ncnc32)[C@H](O)[C@@H]1OP(=O)([O-])[O-]
- AMP [adenosine 5'-monophosphate(2−)]: CHEBI:456215; formula C10H12N5O7P, charge -2; SMILES Nc1ncnc2c1ncn2[C@@H]1O[C@H](COP(=O)([O-])[O-])[C@@H](O)[C@H]1O
- diphosphate [diphosphate(3−)]: CHEBI:33019; formula HO7P2, charge -3; SMILES O=P([O-])([O-])OP(=O)([O-])O
Reaction SMILES (left to right): *C(=O)[O-].NC1=NC=NC2=C1N=CN2[C@@H]1O[C@H](COP(=O)([O-])OP(=O)([O-])OP(=O)([O-])[O-])[C@@H](O)[C@H]1O.CC(C)(COP(=O)([O-])OP(=O)([O-])OC[C@H]1O[C@@H](N2C=NC3=C2N=CN=C3N)[C@H](O)[C@@H]1OP(=O)([O-])[O-])[C@@H](O)C(=O)NCCC(=O)NCCS>>*C(=O)SCCNC(=O)CCNC(=O)[C@H](O)C(C)(C)COP(=O)([O-])OP(=O)([O-])OC[C@H]1O[C@@H](N2C=NC3=C2N=CN=C3N)[C@H](O)[C@@H]1OP(=O)([O-])[O-].NC1=NC=NC2=C1N=CN2[C@@H]1O[C@H](COP(=O)([O-])[O-])[C@@H](O)[C@H]1O.O=P([O-])([O-])OP(=O)([O-])O
Status: approved, chemically balanced.
Gene Ontology function: GO:0120515 fatty acid-CoA ligase activity
Cross-references: MetaCyc BUTYRATE--COA-LIGASE-RXN
Specific form of: a carboxylate + ATP + CoA = an acyl-CoA + AMP + diphosphate (RHEA:24336)
General form of 5 reaction(s):
- a long-chain fatty acid + ATP + CoA = a long-chain fatty acyl-CoA + AMP + diphosphate (RHEA:15421)
- 3-methyl fatty acid + ATP + CoA = a 3-methyl fatty acyl-CoA + AMP + diphosphate (RHEA:44004)
- a medium-chain fatty acid + ATP + CoA = a medium-chain fatty acyl-CoA + AMP + diphosphate (RHEA:48340)
- a short-chain fatty acid + ATP + CoA = a short-chain fatty acyl-CoA + AMP + diphosphate (RHEA:52860)
- a very long-chain fatty acid + ATP + CoA = a very long-chain fatty acyl-CoA + AMP + diphosphate (RHEA:54536)

Enzymes curated in Swiss-Prot (4 proteins, 4 organisms):
- Rattus norvegicus (Rat): Acsl3, Fatty acid CoA ligase Acsl3 (Q63151; physiological direction left-to-right; experimental; PMID:8663269, PMID:9276691)
- Homo sapiens (Human): ACSL3, Fatty acid CoA ligase Acsl3 (O95573; physiological direction left-to-right; by similarity)
- Mus musculus (Mouse): Acsl3, Fatty acid CoA ligase Acsl3 (Q9CZW4; physiological direction left-to-right; by similarity)
- Pongo abelii (Sumatran orangutan) (Pongo pygmaeus abelii): ACSL3, Fatty acid CoA ligase Acsl3 (Q5R668; physiological direction left-to-right; by similarity)

Literature: PMID:8206942
